Reaction: NADH (MNXM10) + (R)-(+)-citronellal (MNXM5387) = (1S,2S,4S)-dihydrocarveol (MNXM4908) + NAD(+) (MNXM8)
Not balanced or not checked.
Compounds:
- NADH (MNXM10; chebi:57945), C21H27N7O14P2, charge -2, SMILES NC(=O)C1=CN([C@@H]2O[C@H](COP(=O)([O-])OP(=O)([O-])OC[C@H]3O[C@@H](N4C=NC5=C4N=CN=C5N)[C@H](O)[C@@H]3O)[C@@H](O)[C@H]2O)C=CC1
- (R)-(+)-citronellal (MNXM5387; chebi:299), C10H18O, charge 0, SMILES CC(C)=CCC[C@@H](C)CC=O
- (1S,2S,4S)-dihydrocarveol (MNXM4908; chebi:50235), C10H18O, charge 0, SMILES C=C(C)[C@H]1CC[C@H](C)[C@@H](O)C1
- NAD(+) (MNXM8; chebi:57540), C21H26N7O14P2, charge -1, SMILES NC(=O)C1=CC=C[N+]([C@@H]2O[C@H](COP(=O)([O-])OP(=O)([O-])OC[C@H]3O[C@@H](N4C=NC5=C4N=CN=C5N)[C@H](O)[C@@H]3O)[C@@H](O)[C@H]2O)=C1

The same reaction in each source database:
- ModelSEED: NAD + H+ + (1S,2S,4S)-Dihydrocarveol = NADH + (R)-(+)-Citronellal

Names: alcohol dehydrogenase [NAD(P)+]; ALCOHOL-DEHYDROGENASE-NADP+-RXN.c.metaexp.CPD-10026_CPD-12885_NAD_NADH; alcohol dehydrogenase [NAD(P)]; alcohol:NAD(P)+ oxidoreductase; aldehyde reductase (NADPH/NADH); retinal reductase; alcohol dehydrogenase [NAD(P)(+)]
EC numbers: 1.1.1.71 (alcohol dehydrogenase [NAD(P)(+)])
Source identifiers: ModelSEED rxn35755
MetaNetX MNXR181091
